Possible Homo sapiens genes, matched automatically to the figure's text: LTA, LTB, IFNG, BCR, OSCAR, LAT, SYK, TRIM23, TEK, FHL2, CYLD, DAO, BLNK, RAC1, IRF9, ATM, TNF, CTSK, 100187907

Caption: Pathview map. (A) NF-κB signaling pathway. (B) Osteoclast differentiation signaling pathway.
Paper: Comprehensive analysis of endoplasmic reticulum stress and immune infiltration in major depressive disorder. Jing Zhang, et al. Front Psychiatry. 2022;13:1008124. PMC9638134, F6
Pathway figure: Comprehensive analysis of endoplasmic reticulum stress and immune infiltration in major depressive disorder
